FIP1L1: innate immunity interactions
Curated in InnateDB. Organism: Homo sapiens.

- APP interacts with FIP1L1 (physical association). protein array, PMID 21832049
- EZH2 interacts with FIP1L1 (physical association). anti bait coimmunoprecipitation, epithelial cell, prostate gland, PMID 24457600; affinity chromatography technology, PMID 24457600
- SUZ12 interacts with FIP1L1 (physical association). anti bait coimmunoprecipitation, epithelial cell, prostate gland, PMID 24457600; affinity chromatography technology, PMID 24457600